Pathway figure: Schematic representation of the proposed model to explain NHR-49/PPARA function in promoting the longevity of germline-less animals (modified from Ratnappan et al.,)
Paper: Nuclear hormone receptors as mediators of metabolic adaptability following reproductive perturbations. Ramesh Ratnappan, et al. Worm. 2016 Jan-Mar;5(1):e1151609. PMC4805359, F4
Automatic matches of the figure's words to Caenorhabditis elegans gene names (unchecked): kri-1, tcer-1, daf-16, nhr-49, nhr-71, sod-3, mdt-15, stdh-1

Caption: Schematic representation of the proposed model to explain NHR-49/PPARα function in promoting the longevity of germline-less animals (modified from Ratnappan et al.,). Following germline loss, NHR-49/PPARα is upregulated by the joint activity of DAF-16/FOXO3A and TCER-1/TCERG1. NHR-49/PPARα, in turn, mediates the upregulation of genes involved in fatty-acid β−oxidation and desaturation. The synchronized enhancement of these processes allows the animal to adapt to loss of fertility and orchestrate a lipid-homeostasis profile that supports longevity. NHR-49/PPARα and NHR-71/HNF4, another NHR essential for germline-less longevity, are required for the upregulation of DAF-16/FOXO3A targets previously shown to be elevated upon germline loss, such as sod-3, stdh-1 and mdt-15. Loss of nhr-49 causes membrane relocation of KRI-1, the only known common upstream regulator of DAF-16/FOXO3A and TCER-1/TCERG1, suggesting that NHR-49/PPARα may operate in a feedback loop to potentiate the activity of this pathway by regulating KRI-1 sub-cellular localization. Our data suggest that NHR-71/HNF4, similar to NHR-49/PPARα, may be upregulated by DAF-16/FOXO3A and TCER-1/TCERG1. MDT-15, a known co-regulator of NHR-49/PPARα, may also contribute to the increased expression of β-oxidation genes. Regulatory steps for which evidence is provided by our data are indicated by red arrows. Putative relationships suggested by our observations are represented by gray, stippled arrows.
